AGC family kinases
Organism: Homo sapiens
Source: HGNC, mainclass

Members (40):
- GRK1, GRK2, GRK3, GRK4, GRK5, GRK6, GRK7, LATS1, LATS2, PDPK1, PRKACA, PRKACB, PRKACG, PRKCA, PRKCB, PRKCD, PRKCE, PRKCH, PRKCI, PRKCQ, PRKCZ, PRKG1, PRKG2, PRKX, PRKY, RPS6KA1, RPS6KA2, RPS6KA3, RPS6KA4, RPS6KA5, RPS6KA6, RPS6KB1, RPS6KB2, RPS6KC1, RPS6KL1, STK32A, STK32B, STK32C, STK38, STK38L